ADSS2 (adenylosuccinate synthase)
Signalling relations curated in SPIKE. Organism: Homo sapiens.

- Interacts with: HLA-B (Y2H) [PMID 17145710]; ATG10 (IP) [PMID 20562859]; IKBKE (Y2H) [PMID 17145710]